MNXR121662: RXN-3184.c

Reaction: N-(2-oxindole-3-acetyl)-L-aspartic acid (MNXM6756) = (indol-3-yl)acetyl-L-aspartate (MNXM8730)
Not balanced or not checked.
Compounds:
- N-(2-oxindole-3-acetyl)-L-aspartic acid (MNXM6756; chebi:136722), C14H14N2O6, charge 0, SMILES O=C(O)C[C@H](NC(=O)CC1C(=O)NC2=C1C=CC=C2)C(=O)O
- (indol-3-yl)acetyl-L-aspartate (MNXM8730; chebi:133482), C14H12N2O5, charge -2, SMILES O=C([O-])C[C@H](NC(=O)CC1=CNC2=CC=CC=C12)C(=O)[O-]

The same reaction in each source database:
- MetaCyc RXN-3184: (indol-3-yl)acetyl-L-aspartate => (2-oxindol-3-yl)acetyl-L-aspartate
- ModelSEED rxn23843 (RXN-3184.c): IAA-Asp = 2-oxindole-3-acetyl-asp
